Organism: Homo sapiens

Complexes listed under this subunit:
- [this subunit] x4 [PDB; PDB:6ucm, PDB:6uci]

Subunit: FOSB